Pathway: pentose phosphate pathway
Organism: Glaesserella parasuis serovar 5 (strain SH0165) (Haemophilus parasuis)

Class: Carbohydrate degradation

Sub-pathway: D-ribose 5-phosphate from D-ribulose 5-phosphate (non-oxidative stage)
Step 1 of 1: Ribose-5-phosphate isomerase A, gene rpiA (HAPS_1044), UniProt B8F5R1, EC 5.3.1.6
  aldehydo-D-ribose 5-phosphate = D-ribulose 5-phosphate [RHEA:14657]
  Function: Catalyzes the reversible conversion of ribose-5-phosphate to ribulose 5-phosphate.
  Evidence for the pathway: by sequence model

Sub-pathway: D-glyceraldehyde 3-phosphate and beta-D-fructose 6-phosphate from D-ribose 5-phosphate and D-xylulose 5-phosphate (non-oxidative stage)
Step 2 of 3: Transaldolase, gene tal (HAPS_1036), UniProt B8F5Q3, EC 2.2.1.2
  D-sedoheptulose 7-phosphate + D-glyceraldehyde 3-phosphate = D-erythrose 4-phosphate + beta-D-fructose 6-phosphate [RHEA:17053]
  Location: Cytoplasm
  Evidence for the pathway: by sequence model
